Target: BLLF1+UBB
Organism: Homo sapiens
Identifier: complex of P03200_P0CG47

Regulation collected from pathway and interaction resources:
- ADRM1+PSMA1+PSMA2+PSMA3+PSMA4+PSMA5+PSMA6+PSMA7+PSMB1+PSMB2+PSMB3+PSMB4+PSMB5+PSMB6+PSMB7+PSMC1+PSMC2+PSMC3+PSMC4+PSMC5+PSMC6+PSMD1+PSMD11+PSMD12+PSMD13+PSMD14+PSMD2+PSMD3+PSMD4+PSMD6+PSMD7+PSMD8+SEM1 complex inhibits BLLF1+UBB [SIGNOR; PMID 15571818]